MNXR204956: reaction in the MetaNetX namespace

Reaction: Glutaconyl Coenzyme A + H2O = H(+) + CoA + trans-glutaconate
Mass and charge balanced.

The same reaction in each source database:
- VMH GLUTCONm: Water + Glutaconyl Coenzyme A => h + Coenzyme A + Glutaconate
